Type: small molecule
Organism: Homo sapiens

Curated causal relations that act on it:
1. PRPS1 (Ribose-phosphate pyrophosphokinase 1) up-regulates the quantity of [this small molecule] by chemical modification.
  Evidence (PMID 16939420; Homo sapiens): PRPP (phosphoribosylpyrophosphate) is an important metabolite essential for nucleotide synthesis and PRS (PRPP synthetase) catalyses synthesis of PRPP from R5P (ribose 5-phosphate) and ATP.
2. PRPS2 (Ribose-phosphate pyrophosphokinase 2) up-regulates the quantity of [this small molecule] by chemical modification.
  Evidence (PMID 16939420; Homo sapiens): PRPP (phosphoribosylpyrophosphate) is an important metabolite essential for nucleotide synthesis and PRS (PRPP synthetase) catalyses synthesis of PRPP from R5P (ribose 5-phosphate) and ATP.
3. D-ribofuranose 5-phosphate(2-) (small molecule) up-regulates the quantity of [this small molecule] as its precursor.
  Evidence (PMID 16939420; Homo sapiens): PRPP (phosphoribosylpyrophosphate) is an important metabolite essential for nucleotide synthesis and PRS (PRPP synthetase) catalyses synthesis of PRPP from R5P (ribose 5-phosphate) and ATP.
4. APRT (Adenine phosphoribosyltransferase) down-regulates the quantity of [this small molecule] by chemical modification.
  Evidence (PMID 15196008; Homo sapiens): In mammals, adenine phosphoribosyltransferase (APRT, EC 2.4.2.7) is present in all tissues and provides the only known mechanism for the metabolic salvage of adenine resulting from the polyamine biosynthesis pathway or from dietary sources. Phosphoribosyltransferases (PRTases) catalyze the displacement of a PRPP α-1'-pyrophosphate through a nitrogen-containing nucleophile. The reaction products are a β-1-substituted ribose 5'-phosphate and a free pyrophosphate (PP)
5. HPRT1 (Hypoxanthine-guanine phosphoribosyltransferase) down-regulates the quantity of [this small molecule] by chemical modification.
  Evidence (PMID 10338013; Homo sapiens): Hypoxanthine phosphoribosyltransferase @HGPRTase; EC 2.4.2.8; hypoxanthine pyrophosphate phosphoribosyltransferase# is a purine salvage enzyme that catalyzes the reversible transfer of the 5-phosphoribosyl group between a-d-5-phosphoribosyl-1- pyrophosphate ~PRPP! and a purine base ~hypoxanthine or guanine! to form a purine nucleotide @inosine monophosphate ~IMP! or guanosine monophosphate ~GMP!#.
6. PPAT (Amidophosphoribosyltransferase) down-regulates the quantity of [this small molecule] by chemical modification.
  Evidence (PMID 9914248; Homo sapiens): Glutamine PRPP amidotransferase (GPATase) catalyzes the first step of de novo purine biosynthesis, the conversion of 5-phosphoribosyl-(~)l-pyrophosphate (PRPP) to 5-phosphoribosyl-([3)l-amine (PRA). The nitrogen source for the reaction is the amide group of glutamine.
7. UMPS (Uridine 5'-monophosphate synthase) down-regulates the quantity of [this small molecule] by chemical modification.
  Evidence (PMID 2912371; Homo sapiens): Uridine 5'-phosphate (UMP) synthase contains two sequential catalytic activities for the synthesis of orotidine 5'-phosphate (OMP) from orotate (EC 2.4.2.10, orotate phosphoribosyltransferase) and the decarboxylation of OMP to form UMP (EC 4.1.1.23, OMP decarboxylase).

Regulated entity: 5-phospho-α-D-ribose 1-diphosphate
Identifier: CHEBI:58017